RHEA:42532: tRNA pseudouridine(55) synthase (part 2 of 2)

Enzyme classification: EC 5.4.99.25, tRNA pseudouridine(55) synthase
Equation: uridine(55) in tRNA = pseudouridine(55) in tRNA
Participants:
- uridine(55) in tRNA: GENERIC:10101; reactive part UMP residue (CHEBI:65315, position 55)
- pseudouridine(55) in tRNA: GENERIC:10102; reactive part psi-uridine residue (CHEBI:65314, position 55)
Reaction SMILES (left to right): *O[C@H]1[C@@H](O)[C@H](N2C=CC(=O)NC2=O)O[C@@H]1COP(*)(=O)[O-]>>*O[C@H]1[C@@H](O)[C@H](C2=CNC(=O)NC2=O)O[C@@H]1COP(*)(=O)[O-]
Status: approved, chemically balanced.
Gene Ontology function: GO:0160148 tRNA pseudouridine(55) synthase activity
Cross-references: EcoCyc RXN-11839; MetaCyc RXN-11839
Specific form of: a uridine in tRNA = a pseudouridine in tRNA (RHEA:54572)

- Methanothermobacter thermautotrophicus (strain ATCC 29096 / DSM 1053 / JCM 10044 / NBRC 100330 / Delta H) (Methanobacterium thermoautotrophicum): truB, Probable tRNA pseudouridine synthase B (O26140; by sequence model)
- Methanothrix thermoacetophila (strain DSM 6194 / JCM 14653 / NBRC 101360 / PT) (Methanosaeta thermophila): pus10, tRNA pseudouridine synthase Pus10 (A0B7V3; by sequence model)
- Methylobacillus flagellatus (strain ATCC 51484 / DSM 6875 / VKM B-1610 / KT): truB, tRNA pseudouridine synthase B (Q1GXD4; by sequence model)
- Methylococcus capsulatus (strain ATCC 33009 / NCIMB 11132 / Bath): truB, tRNA pseudouridine synthase B (Q609C2; by sequence model)
- Microcystis aeruginosa (strain NIES-843 / IAM M-2473): truB, tRNA pseudouridine synthase B (B0JJJ5; by sequence model)
- Moorella thermoacetica (strain ATCC 39073 / JCM 9320): truB, tRNA pseudouridine synthase B (Q2RJM2; by sequence model)
- Mus musculus (Mouse): Trub1, Pseudouridylate synthase TRUB1 (Q8C0D0; physiological direction left-to-right; by similarity); Trub2, Pseudouridylate synthase TRUB2, mitochondrial (Q91WG3; physiological direction left-to-right; by similarity); Pus10, tRNA pseudouridine synthase Pus10 (Q9D3U0; physiological direction left-to-right; by similarity)
- Mycobacterium avium (strain 104): truB, tRNA pseudouridine synthase B (A0QIX1; by sequence model)
- Mycobacterium bovis (strain ATCC BAA-935 / AF2122/97): truB, tRNA pseudouridine synthase B (P62189; by sequence model)
- Mycobacterium bovis (strain BCG / Pasteur 1173P2): truB, tRNA pseudouridine synthase B (A1KMD6; by sequence model)
- Mycobacterium leprae (strain TN): truB, tRNA pseudouridine synthase B (Q9Z5I4; by sequence model)
- Mycobacterium sp. (strain JLS): truB, tRNA pseudouridine synthase B (A3PY88; by sequence model)
- Mycobacterium sp. (strain KMS): truB, tRNA pseudouridine synthase B (A1UET1; by sequence model)
- Mycobacterium sp. (strain MCS): truB, tRNA pseudouridine synthase B (Q1BA81; by sequence model)
- Mycobacterium tuberculosis (strain ATCC 25177 / H37Ra): truB, tRNA pseudouridine synthase B (A5U6E6; by sequence model)
- Mycobacterium tuberculosis (strain ATCC 25618 / H37Rv): truB, tRNA pseudouridine synthase B (P9WHP7; by sequence model)
- Mycobacterium tuberculosis (strain CDC 1551 / Oshkosh): truB, tRNA pseudouridine synthase B (P9WHP6; by sequence model)
- Mycobacterium ulcerans (strain Agy99): truB, tRNA pseudouridine synthase B (A0PQD9; by sequence model)
- Mycobacteroides abscessus (strain ATCC 19977 / DSM 44196 / CCUG 20993 / CIP 104536 / JCM 13569 / NCTC 13031 / TMC 1543 / L948) (Mycobacterium abscessus): truB, tRNA pseudouridine synthase B (B1MD72; by sequence model)
- Mycolicibacterium paratuberculosis (strain ATCC BAA-968 / K-10) (Mycobacterium paratuberculosis): truB, tRNA pseudouridine synthase B (Q73VW3; by sequence model)
- Mycoplasma capricolum subsp. capricolum (strain California kid / ATCC 27343 / NCTC 10154): truB, tRNA pseudouridine synthase B (Q2SSF2; by sequence model)
- Mycoplasma mobile (strain ATCC 43663 / 163K / NCTC 11711) (Mesomycoplasma mobile): truB, tRNA pseudouridine synthase B (Q6KHH8; by sequence model)
- Mycoplasma mycoides subsp. mycoides SC (strain CCUG 32753 / NCTC 10114 / PG1): truB, tRNA pseudouridine synthase B (Q6MTR0; by sequence model)
- Mycoplasmoides gallisepticum (strain R(low / passage 15 / clone 2)) (Mycoplasma gallisepticum): truB, tRNA pseudouridine synthase B (P59879)
- Mycoplasmopsis pulmonis (strain UAB CTIP) (Mycoplasma pulmonis): truB, tRNA pseudouridine synthase B (Q98Q19; by sequence model)
- Nanoarchaeum equitans (strain Kin4-M): truB, Probable tRNA pseudouridine synthase B (P60346; by sequence model)
- Neisseria gonorrhoeae (strain ATCC 700825 / FA 1090): truB, tRNA pseudouridine synthase B (Q5F8W8; by sequence model)
- Neisseria gonorrhoeae (strain NCCP11945): truB, tRNA pseudouridine synthase B (B4RMB1; by sequence model)
- Neisseria meningitidis serogroup A / serotype 4A (strain DSM 15465 / Z2491): truB, tRNA pseudouridine synthase B (Q9JTX5; by sequence model)
- Neisseria meningitidis serogroup B (strain ATCC BAA-335 / MC58): truB, tRNA pseudouridine synthase B (Q9JYY1; by sequence model)
- Nitratidesulfovibrio vulgaris (strain ATCC 29579 / DSM 644 / CCUG 34227 / NCIMB 8303 / VKM B-1760 / Hildenborough) (Desulfovibrio vulgaris): truB, tRNA pseudouridine synthase B (Q72ER4; by sequence model)
- Nitratidesulfovibrio vulgaris (strain DSM 19637 / Miyazaki F) (Desulfovibrio vulgaris): truB, tRNA pseudouridine synthase B (B8DN09; by sequence model)
- Nitratiruptor sp. (strain SB155-2): truB, tRNA pseudouridine synthase B (A6Q522; by sequence model)
- Nitrobacter winogradskyi (strain ATCC 25391 / DSM 10237 / CIP 104748 / NCIMB 11846 / Nb-255): truB, tRNA pseudouridine synthase B (Q3SWP7; by sequence model)
- Nitrosococcus oceani (strain ATCC 19707 / BCRC 17464 / JCM 30415 / NCIMB 11848 / C-107): truB, tRNA pseudouridine synthase B (Q3J9B8; by sequence model)
- Nitrosomonas europaea (strain ATCC 19718 / CIP 103999 / KCTC 2705 / NBRC 14298): truB, tRNA pseudouridine synthase B (Q820P2; by sequence model)
- Nitrosopumilus maritimus (strain SCM1): pus10, tRNA pseudouridine synthase Pus10 (A9A215; by sequence model)
- Nitrosospira multiformis (strain ATCC 25196 / NCIMB 11849 / C 71): truB, tRNA pseudouridine synthase B (Q2Y7W4; by sequence model)
- Nocardia farcinica (strain IFM 10152): truB, tRNA pseudouridine synthase B (Q5YSE0; by sequence model)
- Nostoc sp. (strain PCC 7120 / SAG 25.82 / UTEX 2576): truB, tRNA pseudouridine synthase B (Q8YWR1; by sequence model)
- Novosphingobium aromaticivorans (strain ATCC 700278 / DSM 12444 / CCUG 56034 / CIP 105152 / NBRC 16084 / F199): truB, tRNA pseudouridine synthase B (Q2G5F3; by sequence model)
- Oceanobacillus iheyensis (strain DSM 14371 / CIP 107618 / JCM 11309 / KCTC 3954 / HTE831): truB, tRNA pseudouridine synthase B (Q8CXG9; by sequence model)
- Oenococcus oeni (strain ATCC BAA-331 / PSU-1): truB, tRNA pseudouridine synthase B (Q04ED7; by sequence model)
- Oleidesulfovibrio alaskensis (strain ATCC BAA-1058 / DSM 17464 / G20) (Desulfovibrio alaskensis): truB, tRNA pseudouridine synthase B (Q30WI7; by sequence model)
- Onion yellows phytoplasma (strain OY-M): truB, tRNA pseudouridine synthase B (Q6YQY6; by sequence model)
- Opitutus terrae (strain DSM 11246 / JCM 15787 / PB90-1): truB, tRNA pseudouridine synthase B (B1ZX46; by sequence model)
- Paenarthrobacter aurescens (strain TC1): truB, tRNA pseudouridine synthase B (A1R520; by sequence model)
- Parabacteroides distasonis (strain ATCC 8503 / DSM 20701 / CIP 104284 / JCM 5825 / NCTC 11152): truB, tRNA pseudouridine synthase B (A6LEL7; by sequence model)
- Paracoccus denitrificans (strain Pd 1222): truB, tRNA pseudouridine synthase B (A1B5U1; by sequence model)
- Parasynechococcus marenigrum (strain WH8102): truB, tRNA pseudouridine synthase B (P59884; by sequence model)
- Pasteurella multocida (strain Pm70): truB, tRNA pseudouridine synthase B (Q9CMQ7; by sequence model)
- Pectobacterium atrosepticum (strain SCRI 1043 / ATCC BAA-672) (Erwinia carotovora subsp. atroseptica): truB, tRNA pseudouridine synthase B (Q6D9A3; by sequence model)
- Pediococcus pentosaceus (strain ATCC 25745 / CCUG 21536 / LMG 10740 / 183-1w): truB, tRNA pseudouridine synthase B (Q03FS1; by sequence model)
- Pelotomaculum thermopropionicum (strain DSM 13744 / JCM 10971 / SI): truB, tRNA pseudouridine synthase B (A5D2S3; by sequence model)
- Phocaeicola vulgatus (strain ATCC 8482 / DSM 1447 / JCM 5826 / CCUG 4940 / NBRC 14291 / NCTC 11154) (Bacteroides vulgatus): truB, tRNA pseudouridine synthase B (A6KZJ9; by sequence model)
- Photobacterium profundum (strain SS9): truB, tRNA pseudouridine synthase B (Q6LUJ0; by sequence model)
- Photorhabdus laumondii subsp. laumondii (strain DSM 15139 / CIP 105565 / TT01) (Photorhabdus luminescens subsp. laumondii): truB, tRNA pseudouridine synthase B (Q7MAY1; by sequence model)
- Picrophilus torridus (strain ATCC 700027 / DSM 9790 / JCM 10055 / NBRC 100828 / KAW 2/3): truB, Probable tRNA pseudouridine synthase B (Q6L1A0; by sequence model); pus10, tRNA pseudouridine synthase Pus10 (Q6L227; by sequence model)
- Prochlorococcus marinus (strain AS9601): truB, tRNA pseudouridine synthase B (A2BSS0; by sequence model)
- Prochlorococcus marinus (strain MIT 9215): truB, tRNA pseudouridine synthase B (A8G6F8; by sequence model)
- Prochlorococcus marinus (strain MIT 9301): truB, tRNA pseudouridine synthase B (A3PEI1; by sequence model)
- Prochlorococcus marinus (strain MIT 9312): truB, tRNA pseudouridine synthase B (Q319E0; by sequence model)
- Prochlorococcus marinus (strain MIT 9313): truB, tRNA pseudouridine synthase B (P59881; by sequence model)
- Prochlorococcus marinus (strain MIT 9515): truB, tRNA pseudouridine synthase B (A2BY54; by sequence model)
- Prochlorococcus marinus (strain NATL1A): truB, tRNA pseudouridine synthase B (A2C4C0; by sequence model)
- Prochlorococcus marinus (strain NATL2A): truB, tRNA pseudouridine synthase B (Q46JB9; by sequence model)
- Prochlorococcus marinus (strain SARG / CCMP1375 / SS120): truB, tRNA pseudouridine synthase B (P59880; by sequence model)
- Prochlorococcus marinus subsp. pastoris (strain CCMP1986 / NIES-2087 / MED4): truB, tRNA pseudouridine synthase B (P59882; by sequence model)
- Protochlamydia amoebophila (strain UWE25): truB, tRNA pseudouridine synthase B (Q6MD66; by sequence model)
- Pseudoalteromonas atlantica (strain T6c / ATCC BAA-1087): truB, tRNA pseudouridine synthase B (Q15V70; by sequence model)
- Pseudoalteromonas translucida (strain TAC 125): truB, tRNA pseudouridine synthase B (Q3IJ75; by sequence model)
- Pseudomonas aeruginosa (strain ATCC 15692 / DSM 22644 / CIP 104116 / JCM 14847 / LMG 12228 / 1C / PRS 101 / PAO1): truB, tRNA pseudouridine synthase B (P72154)
- Pseudomonas aeruginosa (strain UCBPP-PA14): truB, tRNA pseudouridine synthase B (Q02FT0; by sequence model)
- Pseudomonas entomophila (strain DSM 28517 / CCUG 61470 / CECT 7985 / L48): truB, tRNA pseudouridine synthase B (Q1IF41; by sequence model)
- Pseudomonas fluorescens (strain ATCC BAA-477 / NRRL B-23932 / Pf-5): truB, tRNA pseudouridine synthase B (Q4KIF4; by sequence model)
- Pseudomonas fluorescens (strain Pf0-1): truB, tRNA pseudouridine synthase B (Q3KI82; by sequence model)
- Pseudomonas paraeruginosa (strain DSM 24068 / PA7) (Pseudomonas aeruginosa (strain PA7)): truB, tRNA pseudouridine synthase B (A6VCJ9; by sequence model)
- Pseudomonas putida (strain ATCC 700007 / DSM 6899 / JCM 31910 / BCRC 17059 / LMG 24140 / F1): truB, tRNA pseudouridine synthase B (A5W985; by sequence model)
- Pseudomonas putida (strain GB-1): truB, tRNA pseudouridine synthase B (B0KHX6; by sequence model)
- Pseudomonas savastanoi pv. phaseolicola (strain 1448A / Race 6) (Pseudomonas syringae pv. phaseolicola (strain 1448A / Race 6)): truB, tRNA pseudouridine synthase B (Q48E79; by sequence model)
- Pseudomonas syringae pv. syringae (strain B728a): truB, tRNA pseudouridine synthase B (Q4ZNR4; by sequence model)
- Psychrobacter arcticus (strain DSM 17307 / VKM B-2377 / 273-4): truB, tRNA pseudouridine synthase B (Q4FVL3; by sequence model)
- Psychrobacter cryohalolentis (strain ATCC BAA-1226 / DSM 17306 / VKM B-2378 / K5): truB, tRNA pseudouridine synthase B (Q1QEP3; by sequence model)
- Psychromonas ingrahamii (strain DSM 17664 / CCUG 51855 / 37): truB, tRNA pseudouridine synthase B (A1ST47; by sequence model)
- Pyrobaculum aerophilum (strain ATCC 51768 / DSM 7523 / JCM 9630 / CIP 104966 / NBRC 100827 / IM2): truB, Probable tRNA pseudouridine synthase B (Q8ZYB3; by sequence model)
- Pyrobaculum arsenaticum (strain DSM 13514 / JCM 11321 / PZ6): truB, Probable tRNA pseudouridine synthase B (A4WH37; by sequence model); pus10, tRNA pseudouridine synthase Pus10 (A4WLQ5; by sequence model)
- Pyrobaculum calidifontis (strain DSM 21063 / JCM 11548 / VA1): truB, Probable tRNA pseudouridine synthase B (A3MS77; by sequence model)
- Pyrobaculum islandicum (strain DSM 4184 / JCM 9189 / GEO3): truB, Probable tRNA pseudouridine synthase B (A1RTL7; by sequence model)
- Pyrobaculum neutrophilum (strain DSM 2338 / JCM 9278 / NBRC 100436 / V24Sta) (Thermoproteus neutrophilus): truB, Probable tRNA pseudouridine synthase B (B1YA64; by sequence model)
- Pyrococcus abyssi (strain GE5 / Orsay): truB, Probable tRNA pseudouridine synthase B (Q9V1A5; by sequence model)
- Pyrococcus horikoshii (strain ATCC 700860 / DSM 12428 / JCM 9974 / NBRC 100139 / OT-3): truB, Probable tRNA pseudouridine synthase B (O59357; by sequence model)
- Ralstonia nicotianae (strain ATCC BAA-1114 / GMI1000) (Ralstonia solanacearum): truB, tRNA pseudouridine synthase B (Q8XZV4; by sequence model)
- Ralstonia pickettii (strain 12J): truB, tRNA pseudouridine synthase B (B2UAA5; by sequence model)
- Rattus norvegicus (Rat): Trub1, Pseudouridylate synthase TRUB1 (Q5M934; physiological direction left-to-right; by similarity); Trub2, Pseudouridylate synthase TRUB2, mitochondrial (Q5XFW2; physiological direction left-to-right; by similarity)
- Rhizobium etli (strain ATCC 51251 / DSM 11541 / JCM 21823 / NBRC 15573 / CFN 42): truB, tRNA pseudouridine synthase B (Q2KDZ7; by sequence model)
- Rhizobium johnstonii (strain DSM 114642 / LMG 32736 / 3841) (Rhizobium leguminosarum bv. viciae): truB, tRNA pseudouridine synthase B (Q1MN41; by sequence model)
- Rhizobium meliloti (strain 1021) (Ensifer meliloti) (Sinorhizobium meliloti): truB, tRNA pseudouridine synthase B (Q92SW2; by sequence model)
- Rhodococcus jostii (strain RHA1): truB, tRNA pseudouridine synthase B (Q0S212; by sequence model)
- Rhodopirellula baltica (strain DSM 10527 / NCIMB 13988 / SH1): truB, tRNA pseudouridine synthase B (P59883; by sequence model)
- Rhodopseudomonas palustris (strain ATCC BAA-98 / CGA009): truB, tRNA pseudouridine synthase B (P60345; by sequence model)
- Rhodospirillum rubrum (strain ATCC 11170 / ATH 1.1.1 / DSM 467 / LMG 4362 / NCIMB 8255 / S1): truB, tRNA pseudouridine synthase B (Q2RMR8; by sequence model)
- Rickettsia africae (strain ESF-5): truB, tRNA pseudouridine synthase B (C3PNK4; by sequence model)
- Rickettsia akari (strain Hartford): truB, tRNA pseudouridine synthase B (A8GNM0; by sequence model)
- Rickettsia bellii (strain OSU 85-389): truB, tRNA pseudouridine synthase B (A8GWV0; by sequence model)
- Rickettsia bellii (strain RML369-C): truB, tRNA pseudouridine synthase B (Q1RIG2; by sequence model)
- Rickettsia canadensis (strain McKiel): truB, tRNA pseudouridine synthase B (A8EYU0; by sequence model)
- Rickettsia conorii (strain ATCC VR-613 / Malish 7): truB, tRNA pseudouridine synthase B (Q92HV5)
- Rickettsia felis (strain ATCC VR-1525 / URRWXCal2) (Rickettsia azadi): truB, tRNA pseudouridine synthase B (Q4ULJ9; by sequence model)
- Rickettsia peacockii (strain Rustic): truB, tRNA pseudouridine synthase B (C4K0F2; by sequence model)
- Rickettsia prowazekii (strain Madrid E): truB, Putative tRNA pseudouridine synthase B (Q9ZD46)
- Rickettsia rickettsii (strain Iowa): truB, tRNA pseudouridine synthase B (B0BXR2; by sequence model)
- Rickettsia rickettsii (strain Sheila Smith): truB, tRNA pseudouridine synthase B (A8GS98; by sequence model)
- Rickettsia typhi (strain ATCC VR-144 / Wilmington): truB, tRNA pseudouridine synthase B (Q68WN3; by sequence model)
- Roseobacter denitrificans (strain ATCC 33942 / OCh 114) (Erythrobacter sp. (strain OCh 114)) (Roseobacter denitrificans): truB, tRNA pseudouridine synthase B (Q16CE8; by sequence model)
- Ruegeria pomeroyi (strain ATCC 700808 / DSM 15171 / DSS-3) (Silicibacter pomeroyi): truB, tRNA pseudouridine synthase B (Q5LLT4; by sequence model)
- Ruegeria sp. (strain TM1040) (Silicibacter sp.): truB, tRNA pseudouridine synthase B (Q1GKJ9; by sequence model)
- Saccharolobus solfataricus (strain ATCC 35092 / DSM 1617 / JCM 11322 / P2) (Sulfolobus solfataricus): truB, Probable tRNA pseudouridine synthase B (Q980C3)
- Saccharophagus degradans (strain 2-40 / ATCC 43961 / DSM 17024): truB, tRNA pseudouridine synthase B (Q21H63; by sequence model)
- Salmonella arizonae (strain ATCC BAA-731 / CDC346-86 / RSK2980): truB, tRNA pseudouridine synthase B (A9MP38; by sequence model)
- Salmonella choleraesuis (strain SC-B67): truB, tRNA pseudouridine synthase B (Q57JI1; by sequence model)
- Salmonella paratyphi A (strain ATCC 9150 / SARB42): truB, tRNA pseudouridine synthase B (Q5PLB2; by sequence model)
- Salmonella paratyphi B (strain ATCC BAA-1250 / SPB7): truB, tRNA pseudouridine synthase B (A9N730; by sequence model)
- Salmonella typhi: truB, tRNA pseudouridine synthase B (Q8Z3H9; by sequence model)
- Salmonella typhimurium (strain LT2 / SGSC1412 / ATCC 700720): truB, tRNA pseudouridine synthase B (Q8ZLT2; by sequence model)
- Schizosaccharomyces pombe (strain 972 / ATCC 24843) (Fission yeast): SPBC11C11.10, tRNA pseudouridine synthase 4 (O59721; by similarity)
- Serratia proteamaculans (strain 568): truB, tRNA pseudouridine synthase B (A8G909; by sequence model)
- Shewanella amazonensis (strain ATCC BAA-1098 / SB2B): truB, tRNA pseudouridine synthase B (A1S464; by sequence model)
- Shewanella baltica (strain OS155 / ATCC BAA-1091): truB, tRNA pseudouridine synthase B (A3D7K4; by sequence model)
- Shewanella baltica (strain OS185): truB, tRNA pseudouridine synthase B (A6WRG6; by sequence model)
- Shewanella baltica (strain OS195): truB, tRNA pseudouridine synthase B (A9KZW9; by sequence model)
- Shewanella baltica (strain OS223): truB, tRNA pseudouridine synthase B (B8E6N4; by sequence model)
- Shewanella denitrificans (strain OS217 / ATCC BAA-1090 / DSM 15013): truB, tRNA pseudouridine synthase B (Q12QH9; by sequence model)
- Shewanella frigidimarina (strain NCIMB 400): truB, tRNA pseudouridine synthase B (Q086H0; by sequence model)
- Shewanella halifaxensis (strain HAW-EB4): truB, tRNA pseudouridine synthase B (B0TQA0; by sequence model)
- Shewanella loihica (strain ATCC BAA-1088 / PV-4): truB, tRNA pseudouridine synthase B (A3QGU3; by sequence model)
- Shewanella pealeana (strain ATCC 700345 / ANG-SQ1): truB, tRNA pseudouridine synthase B (A8H738; by sequence model)
- Shewanella piezotolerans (strain WP3 / JCM 13877): truB, tRNA pseudouridine synthase B (B8CKH5; by sequence model)
- Shewanella putrefaciens (strain CN-32 / ATCC BAA-453): truB, tRNA pseudouridine synthase B (A4Y9B8; by sequence model)
- Shewanella sp. (strain ANA-3): truB, tRNA pseudouridine synthase B (A0KTZ8; by sequence model)
- Shewanella sp. (strain MR-4): truB, tRNA pseudouridine synthase B (Q0HLF9; by sequence model)
- Shewanella sp. (strain MR-7): truB, tRNA pseudouridine synthase B (Q0HXR3; by sequence model)
- Shewanella sp. (strain W3-18-1): truB, tRNA pseudouridine synthase B (A1RGX7; by sequence model)
- Shewanella woodyi (strain ATCC 51908 / MS32): truB, tRNA pseudouridine synthase B (B1KRQ8; by sequence model)
- Shigella boydii serotype 4 (strain Sb227): truB, tRNA pseudouridine synthase B (Q31W45; by sequence model)
- Shigella dysenteriae serotype 1 (strain Sd197): truB, tRNA pseudouridine synthase B (Q32BG7; by sequence model)
- Shigella flexneri: truB, tRNA pseudouridine synthase B (Q83MJ8; by sequence model)
- Shigella flexneri serotype 5b (strain 8401): truB, tRNA pseudouridine synthase B (Q0T0B5; by sequence model)
- Shigella sonnei (strain Ss046): truB, tRNA pseudouridine synthase B (Q3YX75; by sequence model)
- Shouchella clausii (strain KSM-K16) (Alkalihalobacillus clausii): truB, tRNA pseudouridine synthase B (Q5WFU5; by sequence model)
- Sinorhizobium medicae (strain WSM419) (Ensifer medicae): truB, tRNA pseudouridine synthase B (A6UF31; by sequence model)
- Sodalis glossinidius (strain morsitans): truB, tRNA pseudouridine synthase B (Q2NW21; by sequence model)
- Solibacter usitatus (strain Ellin6076): truB, tRNA pseudouridine synthase B (Q01SZ5; by sequence model)
- Staphylococcus aureus (strain COL): truB, tRNA pseudouridine synthase B (Q5HGG0; by sequence model)
- Staphylococcus aureus (strain JH1): truB, tRNA pseudouridine synthase B (A6U190; by sequence model)
- Staphylococcus aureus (strain JH9): truB, tRNA pseudouridine synthase B (A5ISF5; by sequence model)
- Staphylococcus aureus (strain MRSA252): truB, tRNA pseudouridine synthase B (Q6GHG4; by sequence model)
- Staphylococcus aureus (strain MSSA476): truB, tRNA pseudouridine synthase B (Q6G9U2; by sequence model)
- Staphylococcus aureus (strain MW2): truB, tRNA pseudouridine synthase B (Q8NWZ0; by sequence model)
- Staphylococcus aureus (strain Mu3 / ATCC 700698): truB, tRNA pseudouridine synthase B (A7X1Q5; by sequence model)
- Staphylococcus aureus (strain Mu50 / ATCC 700699): truB, tRNA pseudouridine synthase B (P65854; by sequence model)
- Staphylococcus aureus (strain N315): truB, tRNA pseudouridine synthase B (P65855; by sequence model)
- Staphylococcus aureus (strain NCTC 8325 / PS 47): truB, tRNA pseudouridine synthase B (Q2G2Q3; by sequence model)
- Staphylococcus aureus (strain Newman): truB, tRNA pseudouridine synthase B (A6QGH0; by sequence model)
- Staphylococcus aureus (strain USA300 / TCH1516): truB, tRNA pseudouridine synthase B (A8Z3V1; by sequence model)
- Staphylococcus aureus (strain USA300): truB, tRNA pseudouridine synthase B (Q2FHG7; by sequence model)
- Staphylococcus aureus (strain bovine RF122 / ET3-1): truB, tRNA pseudouridine synthase B (Q2YXP5; by sequence model)
- Staphylococcus epidermidis (strain ATCC 12228 / FDA PCI 1200): truB, tRNA pseudouridine synthase B (Q8CMM6; by sequence model)
- Staphylococcus epidermidis (strain ATCC 35984 / DSM 28319 / BCRC 17069 / CCUG 31568 / BM 3577 / RP62A): truB, tRNA pseudouridine synthase B (Q5HPS0; by sequence model)
- Staphylococcus haemolyticus (strain JCSC1435): truB, tRNA pseudouridine synthase B (Q4L5X4; by sequence model)
- Staphylococcus saprophyticus subsp. saprophyticus (strain ATCC 15305 / DSM 20229 / NCIMB 8711 / NCTC 7292 / S-41): truB, tRNA pseudouridine synthase B (Q49X59; by sequence model)
- Streptococcus agalactiae serotype III (strain NEM316): truB, tRNA pseudouridine synthase B (P65856; by sequence model)
- Streptococcus agalactiae serotype Ia (strain ATCC 27591 / A909 / CDC SS700): truB, tRNA pseudouridine synthase B (Q3K189; by sequence model)
- Streptococcus agalactiae serotype V (strain ATCC BAA-611 / 2603 V/R): truB, tRNA pseudouridine synthase B (P65857; by sequence model)
- Streptococcus gordonii (strain Challis / ATCC 35105 / BCRC 15272 / CH1 / DL1 / V288): truB, tRNA pseudouridine synthase B (A8AX28; by sequence model)
- Streptococcus mutans serotype c (strain ATCC 700610 / UA159): truB, tRNA pseudouridine synthase B (Q8DU15; by sequence model)
- Streptococcus pneumoniae (strain ATCC BAA-255 / R6): truB, tRNA pseudouridine synthase B (Q8CWR2; by sequence model)
- Streptococcus pneumoniae serotype 2 (strain D39 / NCTC 7466): truB, tRNA pseudouridine synthase B (Q04KA7; by sequence model)
- Streptococcus pneumoniae serotype 4 (strain ATCC BAA-334 / TIGR4): truB, tRNA pseudouridine synthase B (Q97QJ3; by sequence model)
- Streptococcus pyogenes serotype M1: truB, tRNA pseudouridine synthase B (P65858; by sequence model)
- Streptococcus pyogenes serotype M12 (strain MGAS2096): truB, tRNA pseudouridine synthase B (Q1JBI5; by sequence model)
- Streptococcus pyogenes serotype M12 (strain MGAS9429): truB, tRNA pseudouridine synthase B (Q1JLG7; by sequence model)
- Streptococcus pyogenes serotype M18 (strain MGAS8232): truB, tRNA pseudouridine synthase B (P65859; by sequence model)
- Streptococcus pyogenes serotype M2 (strain MGAS10270): truB, tRNA pseudouridine synthase B (Q1JGK3; by sequence model)
- Streptococcus pyogenes serotype M28 (strain MGAS6180): truB, tRNA pseudouridine synthase B (Q48TB3; by sequence model)
- Streptococcus pyogenes serotype M3 (strain ATCC BAA-595 / MGAS315): truB, tRNA pseudouridine synthase B (P0DD48; by sequence model)
- Streptococcus pyogenes serotype M3 (strain SSI-1): truB, tRNA pseudouridine synthase B (P0DD49; by sequence model)
- Streptococcus pyogenes serotype M4 (strain MGAS10750): truB, tRNA pseudouridine synthase B (Q1J6C1; by sequence model)
- Streptococcus pyogenes serotype M5 (strain Manfredo): truB, tRNA pseudouridine synthase B (A2RE90; by sequence model)
- Streptococcus pyogenes serotype M6 (strain ATCC BAA-946 / MGAS10394): truB, tRNA pseudouridine synthase B (Q5XBX7; by sequence model)
- Streptococcus sanguinis (strain SK36): truB, tRNA pseudouridine synthase B (A3CMF2; by sequence model)
- Streptococcus thermophilus (strain ATCC BAA-250 / LMG 18311): truB, tRNA pseudouridine synthase B (Q5M4G2; by sequence model)
- Streptococcus thermophilus (strain CNRZ 1066): truB, tRNA pseudouridine synthase B (Q5LZV2; by sequence model)
- Streptomyces avermitilis (strain ATCC 31267 / DSM 46492 / JCM 5070 / NBRC 14893 / NCIMB 12804 / NRRL 8165 / MA-4680): truB, tRNA pseudouridine synthase B (Q82K56; by sequence model)
- Streptomyces coelicolor (strain ATCC BAA-471 / A3(2) / M145): truB, tRNA pseudouridine synthase B (Q9Z528; by sequence model)
- Streptomyces griseus subsp. griseus (strain JCM 4626 / CBS 651.72 / NBRC 13350 / KCC S-0626 / ISP 5235): truB, tRNA pseudouridine synthase B (B1VYN2; by sequence model)
- Stutzerimonas stutzeri (strain A1501) (Pseudomonas stutzeri): truB, tRNA pseudouridine synthase B (A4VPN8; by sequence model)
- Sulfurimonas denitrificans (strain ATCC 33889 / DSM 1251) (Thiomicrospira denitrificans (strain ATCC 33889 / DSM 1251)): truB, tRNA pseudouridine synthase B (Q30TG2; by sequence model)
- Sulfurisphaera tokodaii (strain DSM 16993 / JCM 10545 / NBRC 100140 / 7) (Sulfolobus tokodaii): truB, Probable tRNA pseudouridine synthase B (Q975L5)
- Sulfurovum sp. (strain NBC37-1): truB, tRNA pseudouridine synthase B (A6Q784; by sequence model)
- Symbiobacterium thermophilum (strain DSM 24528 / JCM 14929 / IAM 14863 / T): truB, tRNA pseudouridine synthase B (Q67P83; by sequence model)
- Synechococcus elongatus (strain ATCC 33912 / PCC 7942 / FACHB-805) (Anacystis nidulans R2): truB, tRNA pseudouridine synthase B (Q8KIY0; by sequence model)
- Synechococcus sp. (strain ATCC 27144 / PCC 6301 / SAUG 1402/1) (Anacystis nidulans): truB, tRNA pseudouridine synthase B (Q5N5A0; by sequence model)
- Synechococcus sp. (strain CC9311): truB, tRNA pseudouridine synthase B (Q0I7Z1; by sequence model)
- Synechococcus sp. (strain WH7803): truB, tRNA pseudouridine synthase B (A5GN82; by sequence model)
- Synechocystis sp. (strain ATCC 27184 / PCC 6803 / Kazusa): truB, tRNA pseudouridine synthase B (P74696; by sequence model)
- Syntrophobacter fumaroxidans (strain DSM 10017 / MPOB): truB, tRNA pseudouridine synthase B (A0LHM2; by sequence model)
- Syntrophomonas wolfei subsp. wolfei (strain DSM 2245B / Goettingen): truB, tRNA pseudouridine synthase B (Q0AYI5; by sequence model)
- Syntrophotalea carbinolica (strain DSM 2380 / NBRC 103641 / GraBd1) (Pelobacter carbinolicus): truB, tRNA pseudouridine synthase B (Q3A4A3; by sequence model)
- Syntrophus aciditrophicus (strain SB): truB, tRNA pseudouridine synthase B (Q2LWU1; by sequence model)
- Thermobifida fusca (strain YX): truB, tRNA pseudouridine synthase B (Q47RU8; by sequence model)
- Thermococcus gammatolerans (strain DSM 15229 / JCM 11827 / EJ3): truB, Probable tRNA pseudouridine synthase B (C5A255; by sequence model)
- Thermococcus kodakarensis (strain ATCC BAA-918 / JCM 12380 / KOD1) (Pyrococcus kodakaraensis (strain KOD1)): truB, Probable tRNA pseudouridine synthase B (Q5JJE8; by sequence model)
- Thermococcus onnurineus (strain NA1): truB, Probable tRNA pseudouridine synthase B (B6YSP4; by sequence model)
- Thermofilum pendens (strain DSM 2475 / Hrk 5): pus10, tRNA pseudouridine synthase Pus10 (A1RX33; by sequence model)
- Thermoplasma acidophilum (strain ATCC 25905 / DSM 1728 / JCM 9062 / NBRC 15155 / AMRC-C165): pus10, tRNA pseudouridine synthase Pus10 (Q9HIN9; by sequence model); truB, Probable tRNA pseudouridine synthase B (Q9HIT4; by sequence model)
- Thermoplasma volcanium (strain ATCC 51530 / DSM 4299 / JCM 9571 / NBRC 15438 / GSS1): truB, Probable tRNA pseudouridine synthase B (Q97BU9; by sequence model)
- Thermosipho melanesiensis (strain DSM 12029 / CIP 104789 / BI429): truB, tRNA pseudouridine synthase B (A6LLV6; by sequence model)
- Thermosphaera aggregans (strain DSM 11486 / M11TL): pus10, tRNA pseudouridine synthase Pus10 (D5TZL3; by sequence model)
- Thermosynechococcus vestitus (strain NIES-2133 / IAM M-273 / BP-1): truB, tRNA pseudouridine synthase B (Q8CWM3; by sequence model)
- Thermotoga maritima (strain ATCC 43589 / DSM 3109 / JCM 10099 / NBRC 100826 / MSB8): truB, tRNA pseudouridine synthase B (Q9WZW0; by sequence model)
- Thermotoga petrophila (strain ATCC BAA-488 / DSM 13995 / JCM 10881 / RKU-1): truB, tRNA pseudouridine synthase B (A5IIS7; by sequence model)
- Thermus thermophilus (strain ATCC 27634 / DSM 579 / HB8): truB, tRNA pseudouridine synthase B (Q5SLS6; by sequence model)
- Thermus thermophilus (strain ATCC BAA-163 / DSM 7039 / HB27): truB, tRNA pseudouridine synthase B (Q72GS9; by sequence model)
- Thiobacillus denitrificans (strain ATCC 25259 / T1): truB, tRNA pseudouridine synthase B (Q3SKX3; by sequence model)
- Tolumonas auensis (strain DSM 9187 / NBRC 110442 / TA 4): truB, tRNA pseudouridine synthase B (C4L8X2; by sequence model)
- Treponema denticola (strain ATCC 35405 / DSM 14222 / CIP 103919 / JCM 8153 / KCTC 15104): truB, tRNA pseudouridine synthase B (Q73NP8; by sequence model)
- Treponema pallidum (strain DSM 117211 / Nichols): truB, tRNA pseudouridine synthase B (O83859; by sequence model)
- Treponema pallidum subsp. pallidum (strain SS14): truB, tRNA pseudouridine synthase B (B2S4C6; by sequence model)
- Trichodesmium erythraeum (strain IMS101): truB, tRNA pseudouridine synthase B (Q112N2; by sequence model)
- Trichormus variabilis (strain ATCC 29413 / PCC 7937) (Anabaena variabilis): truB, tRNA pseudouridine synthase B (Q3M356; by sequence model)
- Tropheryma whipplei (strain TW08/27) (Whipple's bacillus): truB, tRNA pseudouridine synthase B (Q820Z5; by sequence model)
- Tropheryma whipplei (strain Twist) (Whipple's bacillus): truB, tRNA pseudouridine synthase B (Q820Y5; by sequence model)
- Ureaplasma parvum serovar 3 (strain ATCC 27815 / 27 / NCTC 11736): truB, tRNA pseudouridine synthase B (B1AIZ3; by sequence model)
- Ureaplasma parvum serovar 3 (strain ATCC 700970): truB, tRNA pseudouridine synthase B (Q9PQD7; by sequence model)
- Ureaplasma urealyticum serovar 10 (strain ATCC 33699 / Western): truB, tRNA pseudouridine synthase B (B5ZBG4; by sequence model)
- Verminephrobacter eiseniae (strain EF01-2): truB, tRNA pseudouridine synthase B (A1WLI1; by sequence model)
- Vibrio atlanticus (strain LGP32) (Vibrio splendidus (strain Mel32)): truB, tRNA pseudouridine synthase B (B7VJH5; by sequence model)
- Vibrio campbellii (strain ATCC BAA-1116): truB, tRNA pseudouridine synthase B (A7MZI3; by sequence model)
- Vibrio cholerae serotype O1 (strain ATCC 39315 / El Tor Inaba N16961): truB, tRNA pseudouridine synthase B (Q9KU78; by sequence model)
- Vibrio cholerae serotype O1 (strain ATCC 39541 / Classical Ogawa 395 / O395): truB, tRNA pseudouridine synthase B (A5F928; by sequence model)
- Vibrio cholerae serotype O1 (strain M66-2): truB, tRNA pseudouridine synthase B (C3LSQ0; by sequence model)
- Vibrio parahaemolyticus serotype O3:K6 (strain RIMD 2210633): truB, tRNA pseudouridine synthase B (Q87M04; by sequence model)
- Vibrio vulnificus (strain CMCP6): truB, tRNA pseudouridine synthase B (Q8DBV8; by sequence model)
- Vibrio vulnificus (strain YJ016): truB, tRNA pseudouridine synthase B (Q7MI11; by sequence model)
- Vulcanisaeta distributa (strain DSM 14429 / JCM 11212 / NBRC 100878 / IC-017): pus10, tRNA pseudouridine synthase Pus10 (E1QUT8; by sequence model)
- Wigglesworthia glossinidia brevipalpis: truB, tRNA pseudouridine synthase B (Q8D2X8; by sequence model)
- Wolbachia pipientis subsp. Culex pipiens (strain wPip): truB, tRNA pseudouridine synthase B (B3CM19; by sequence model)
- Wolinella succinogenes (strain ATCC 29543 / DSM 1740 / CCUG 13145 / JCM 31913 / LMG 7466 / NCTC 11488 / FDC 602W) (Vibrio succinogenes): truB, tRNA pseudouridine synthase B (Q7M9J1; by sequence model)
- Xanthomonas campestris pv. campestris (strain 8004): truB, tRNA pseudouridine synthase B (Q4UWA0; by sequence model)
- Xanthomonas campestris pv. campestris (strain ATCC 33913 / DSM 3586 / NCPPB 528 / LMG 568 / P 25): truB, tRNA pseudouridine synthase B (Q8P7U9; by sequence model)
- Xanthomonas campestris pv. campestris (strain B100): truB, tRNA pseudouridine synthase B (B0RRB6; by sequence model)
- Xanthomonas citri pv. citri (strain 306): truB, tRNA pseudouridine synthase B (Q8PJ57; by sequence model)
- Xanthomonas euvesicatoria pv. vesicatoria (strain 85-10) (Xanthomonas campestris pv. vesicatoria): truB, tRNA pseudouridine synthase B (Q3BRP7; by sequence model)
- Xanthomonas oryzae pv. oryzae (strain KACC10331 / KXO85): truB, tRNA pseudouridine synthase B (Q5GXV1; by sequence model)
- Xanthomonas oryzae pv. oryzae (strain MAFF 311018): truB, tRNA pseudouridine synthase B (Q2P0X3; by sequence model)
- Xenopus laevis (African clawed frog): pus10, tRNA pseudouridine synthase Pus10 (Q6ING2; physiological direction left-to-right; by similarity)
- Xenopus tropicalis (Western clawed frog) (Silurana tropicalis): Trub2, Pseudouridylate synthase TRUB2, mitochondrial (Q5XGG2; physiological direction left-to-right; by similarity)
- Xylella fastidiosa (strain 9a5c): truB, tRNA pseudouridine synthase B (Q9PGR1; by sequence model)
- Xylella fastidiosa (strain Temecula1 / ATCC 700964): truB, tRNA pseudouridine synthase B (Q87EV2; by sequence model)
- Yersinia enterocolitica: truB, tRNA pseudouridine synthase B (O34273; by sequence model)
- Yersinia enterocolitica serotype O:8 / biotype 1B (strain NCTC 13174 / 8081): truB, tRNA pseudouridine synthase B (A1JIX1; by sequence model)
- Yersinia pestis: truB, tRNA pseudouridine synthase B (Q8ZBC4; by sequence model)
- Yersinia pestis (strain Pestoides F): truB, tRNA pseudouridine synthase B (A4TRI1; by sequence model)
- Yersinia pestis bv. Antiqua (strain Antiqua): truB, tRNA pseudouridine synthase B (Q1CC09; by sequence model)
- Yersinia pestis bv. Antiqua (strain Nepal516): truB, tRNA pseudouridine synthase B (Q1CEL5; by sequence model)
- Yersinia pseudotuberculosis serotype I (strain IP32953): truB, tRNA pseudouridine synthase B (Q66F58; by sequence model)
- Yersinia pseudotuberculosis serotype O:1b (strain IP 31758): truB, tRNA pseudouridine synthase B (A7FMS0; by sequence model)
- Zymomonas mobilis subsp. mobilis (strain ATCC 31821 / ZM4 / CP4): truB, tRNA pseudouridine synthase B (Q5NQ30; by sequence model)

Literature: PMID:7489483, PMID:9358157
